Relations of Homo sapiens ACSBG2 in HumanCyc, through Pathway Commons
Pathway Commons derived these pairs by rule from the database's reactions. Any PMIDs belong to those reactions, and may not test the pair.

ACSBG2 catalyses a step that follows the step catalysed by AANAT [PMID 8661026, 10722724, 10954726, 12975357, 13084583, 16371355 and 2 more]; ABHD5; ACAT1 [PMID 17371050]; ACAT2 [PMID 7911016, 9380443, 10954726, 12975357, 15733928, 16371355 and 2 more]; ACOT12 [PMID 6109001, 10954726, 11696000, 12975357, 15638818, 16371355 and 15 more]; ACOT8; ACOT9; AGPAT1 [PMID 838734, 9212163, 9461603, 10954726, 12975357, 15367102 and 11 more]; AGPAT2 [PMID 9212163, 9461603, 10954726, 12975357, 15367102, 16371355 and 10 more]; AGPAT3 [PMID 9212163, 9461603, 10954726, 12925777, 12975357, 15367102 and 13 more]; AGPAT4 [PMID 9212163, 9461603, 10954726, 12975357, 15367102, 16371355 and 10 more]; AGPAT5 [PMID 9212163, 9461603, 10954726, 12975357, 15367102, 16371355 and 11 more]; AGPS [PMID 8186247]; ALAS1 [PMID 2095458]; ALAS2 [PMID 2095458]; AWAT1; AWAT2 [PMID 10954726, 12975357, 15220349, 15671038, 16106050, 16371355 and 2 more]; BAAT [PMID 2037576, 8034703, 9153233, 10092594, 10578051, 10817395 and 15 more]; CERS1 [PMID 9872981, 10954726, 12975357, 16100120, 16371355, 16793762 and 9 more]; CERS2 [PMID 10954726, 12975357, 16100120, 16371355, 16793762, 18165233 and 9 more]; CERS3 [PMID 10954726, 12975357, 16100120, 16371355, 16793762, 18165233 and 9 more]; CERS4 [PMID 10954726, 12912983, 12975357, 16100120, 16371355, 16793762 and 9 more]; CERS5 [PMID 10954726, 12975357, 16100120, 16371355, 16793762, 18165233 and 8 more]; CERS6 [PMID 10954726, 12975357, 15823095, 16100120, 16371355, 16793762 and 10 more]; CES1 [PMID 9490062].
ACSBG2 catalyses a step that follows the step catalysed by CES2; CES4A; CES5A; CHAT [PMID 1339386, 10861222, 10954726, 12975357, 16371355, 16868315 and 1 more]; CLYBL [PMID 24334609]; COASY [PMID 10954726, 11923312, 11994049, 12975357, 14514684, 16371355 and 2 more]; CPT1A [PMID 44, 1988962, 3955080, 7551818, 7977144, 8214594 and 43 more]; CPT1B [PMID 44, 1988962, 3955080, 7551818, 7977144, 8214594 and 42 more]; CPT1C [PMID 44, 1988962, 3955080, 7551818, 7977144, 8214594 and 32 more]; CPT2 [PMID 44, 1528846, 1988962, 3955080, 7551818, 7977144 and 33 more]; CRAT [PMID 12526798]; CROT [PMID 10486279]; DGAT1 [PMID 9756920, 10954726, 11481335, 11672446, 12975357, 14521909 and 4 more]; DGAT2 [PMID 9756920, 10954726, 11481335, 11672446, 12975357, 14521909 and 4 more]; DLAT [PMID 2198287]; ELOVL1 [PMID 10954726, 12371743, 12975357, 16036915, 16371355, 18728184 and 2 more]; ELOVL2 [PMID 10954726, 12371743, 12975357, 16371355, 20937905]; ELOVL4 [PMID 10954726, 11138005, 12975357, 15189125, 16036915, 16371355 and 4 more]; FAAH [PMID 9122178, 9822713]; FAAH2 [PMID 17015445]; FAR1 [PMID 10954726, 12975357, 15220348, 16371355]; FAR2 [PMID 10954726, 12975357, 15220348, 16371355]; FASN [PMID 2669958, 7567999, 10954726, 11756679, 12689621, 12975357 and 4 more]; GCAT; GLYAT.
ACSBG2 catalyses a step that follows the step catalysed by GLYATL1; GLYATL2; GNPAT [PMID 8186247, 9459311, 9536089, 10553003, 10954726, 12975357 and 3 more]; GNPNAT1 [PMID 10954726, 12975357, 16371355, 16868315, 17762044, 18675810]; GPAM [PMID 10954726, 12975357, 16371355, 18238778, 18718904, 19336658]; GPAT2 [PMID 10954726, 12975357, 16371355, 18238778, 18718904, 19336658]; GPAT3 [PMID 9212163, 9461603, 10954726, 12975357, 15367102, 16371355 and 8 more]; GPAT4 [PMID 9212163, 9461603, 10954726, 12975357, 15367102, 16371355 and 12 more]; HGSNAT; HIBCH [PMID 8824301, 13457352, 16868315, 17762044]; HMGCR [PMID 1967820, 6833883, 10698924, 10954726, 12975357, 16371355 and 4 more]; HMGCS1 [PMID 1358203, 7913309, 10954726, 12975357, 16371355, 16868315 and 1 more]; HMGCS2 [PMID 1358203, 7893153, 16868315, 17762044]; KAT2A [PMID 29211711]; LCLAT1 [PMID 9212163, 9461603, 10954726, 12975357, 15152008, 15367102 and 10 more]; LPCAT1 [PMID 9212163, 9461603, 10954726, 12975357, 15367102, 15485873 and 14 more]; LPCAT2 [PMID 10954726, 12975357, 16243729, 16371355, 16704971, 16864775 and 4 more]; LPCAT3 [PMID 10954726, 12975357, 16243729, 16371355, 16704971, 16864775 and 7 more]; LPCAT4 [PMID 9212163, 9461603, 10954726, 12975357, 15367102, 15485873 and 17 more]; LRAT; MBOAT1 [PMID 10954726, 12975357, 16371355, 18195019, 18287005, 18458083 and 3 more]; MBOAT2 [PMID 10954726, 12975357, 16243729, 16371355, 16704971, 16864775 and 7 more]; MBOAT7 [PMID 10954726, 12975357, 16371355, 18094042, 18772128]; MOGAT1 [PMID 10954726, 12618427, 12824082, 12975357, 14970677, 16371355 and 3 more]; MOGAT2 [PMID 10954726, 12618427, 12824082, 12975357, 14970677, 16371355 and 3 more].
ACSBG2 catalyses a step that follows the step catalysed by MOGAT3 [PMID 10954726, 12618427, 12824082, 12975357, 14970677, 16371355 and 1 more]; NAA20 [PMID 18570629]; NAA25 [PMID 18570629]; NAAA [PMID 10431820, 22040171]; NAGS [PMID 7126172]; NAT1 [PMID 9024171, 10954726, 12975357, 16371355, 19842618]; NAT2 [PMID 9024171, 10954726, 12975357, 16371355, 19842618]; NAT8; NMT1 [PMID 3006923, 7797518, 8124721, 8151761, 9353336, 9506952 and 4 more]; NMT2 [PMID 1548743, 3006923, 9353336, 9506952, 10954726, 11527981 and 3 more]; SAT1 [PMID 1985966, 7873553, 8360194, 10954726, 12803540, 12975357 and 4 more]; SAT2 [PMID 12803540, 16868315, 17762044]; SOAT1 [PMID 8049197, 8407899, 9020103, 9756920, 9857049, 10438503 and 9 more]; SOAT2 [PMID 8049197, 8407899, 9756920, 10438503, 10954726, 11584272 and 6 more]; SPTLC1 [PMID 9363775, 10722674, 10954726, 12975357, 16371355, 16868315 and 12 more]; SPTLC2 [PMID 9363775, 10722674, 10954726, 12975357, 16371355, 16868315 and 12 more]; SPTLC3 [PMID 9363775, 10722674, 10954726, 12975357, 16371355, 17023427 and 10 more]; SPTSSA [PMID 9363775, 10722674, 10954726, 12975357, 16371355, 17023427 and 10 more].
ACSBG2 catalyses a step that precedes the step catalysed by AK1 [PMID 16868315, 17762044]; AK2 [PMID 5484814, 6182143, 10954726, 12975357, 16371355]; AK3; AK4; AK5 [PMID 9434148, 10215863, 16868315, 17762044]; AK7 [PMID 16868315, 17762044]; AK8; AMPD1 [PMID 1400401, 1429593, 2345176, 9857047, 10954726, 12975357 and 3 more]; AMPD2 [PMID 1400401, 1429593, 2345176, 7646062, 9857047, 10954726 and 5 more]; AMPD3 [PMID 1400401, 1429593, 2345176, 9857047, 10954726, 12975357 and 3 more]; AWAT1; AWAT2; CERS5 [PMID 16100120]; CERS6 [PMID 15823095, 25295788]; CPT1A; CPT1B [PMID 9344464]; CPT1C; CPT2 [PMID 1528846]; FAR1 [PMID 15220348]; FAR2; GNPAT [PMID 9536089]; NT5C1A [PMID 8967393, 11133996]; NT5C1B [PMID 10954726, 11690631, 12750059, 12975357, 16371355]; NT5C2 [PMID 11133996, 16868315, 17762044]; NT5C3A.
ACSBG2 catalyses a step that precedes the step catalysed by NT5E; SOAT1 [PMID 9020103, 9857049]; SOAT2 [PMID 9756920]; SPTLC1 [PMID 9363775]; SPTLC2 [PMID 9363775]; SPTLC3 [PMID 9363775]; SPTSSA [PMID 9363775].